Equation: (S)-2,3-epoxysqualene = glutinol
Left side:
- (S)-2,3-epoxysqualene: CHEBI:15441; formula C30H50O, charge 0; SMILES CC(C)=CCC/C(C)=C/CC/C(C)=C/CC/C=C(\C)CC/C=C(\C)CC[C@@H]1OC1(C)C
Right side:
- glutinol: CHEBI:63462; formula C30H50O, charge 0; SMILES CC1(C)CC[C@]2(C)CC[C@]3(C)[C@H]4CC=C5[C@@H](CC[C@H](O)C5(C)C)[C@]4(C)CC[C@@]3(C)[C@@H]2C1
Reaction SMILES (left to right): CC(C)=CCC/C(C)=C/CC/C(C)=C/CC/C=C(\C)CC/C=C(\C)CC[C@@H]1OC1(C)C>>[H][C@@]12CC(C)(C)CC[C@]1(C)CC[C@]1(C)[C@@]3([H])CC=C4C(C)(C)[C@@H](O)CC[C@@]4([H])[C@]3(C)CC[C@@]21C
Status: approved, chemically balanced.

Enzymes curated in Swiss-Prot (1 proteins, 1 organisms):
- Kalanchoe daigremontiana (Devil's backbone) (Bryophyllum daigremontianum): (E2IUA7; experimental; PMID:20610397)

Literature: PMID:20610397

Enzyme classification: EC 5.4.99.49, glutinol synthase
Cross-references: MetaCyc RXN-12099; KEGG R09909
Rhea entry RHEA:31859.
